Targets of MDM30
Saccharomyces cerevisiae S288C, Saccharomyces Genome Database

Regulator gene: YLR368W, SCF ubiquitin ligase complex subunit MDM30

Repressed targets (1):
- FZO1 (YBR179C), mitofusin: Western blot
